P protein
KEGG ortholog K24200
Symbol: OCA2

## Diseases
- Oculocutaneous albinism (H00168)

## Functional classification
- KEGG Orthology (KO) > Brite Hierarchies > Protein families: signaling and cellular processes > Transporters
- Transporters > Other transporters > Electrochemical potential-driven transporters

## Genes in model organisms
- Homo sapiens (human): OCA2
- Mus musculus (house mouse): Oca2
- Drosophila melanogaster (fruit fly): CG11262, hoe1, hoe2, CG31693
- Rattus norvegicus (rat): Oca2
- Danio rerio (zebrafish): oca2

## Cross-references
- TC: 2.A.45.2.1

## References
- Rinchik EM et al. A gene for the mouse pink-eyed dilution locus and for human type II oculocutaneous albinism. Nature 361:72-6 (1993) PMID:8421497
